Reactive Oxygen Species (part 4 of 6)
Rattus norvegicus, Comparative Toxicogenomics Database, MeSH D017382

- [Atrazine affects reactive oxygen species metabolic process] which results in increased abundance of Reactive Oxygen Species, in PC12 Cells (PMID 30084861)
- BACH1 protein affects the reaction [[Doxorubicin results in increased reactive oxygen species metabolic process] which results in increased abundance of Reactive Oxygen Species], in Myocytes, Cardiac, Cell Line, Transformed, Intracellular Space (PMID 38573338)
- [Benomyl affects reactive oxygen species metabolic process] which results in increased abundance of Reactive Oxygen Species, in Myoblasts, Cardiac, Cell Line (PMID 33930522)
- [Benzene affects reactive oxygen species metabolic process] which results in increased abundance of Reactive Oxygen Species, in Plasma (PMID 33749080)
- [Benzo(a)pyrene affects reactive oxygen species metabolic process] which results in increased abundance of Reactive Oxygen Species, in Hippocampus, Mitochondria (PMID 32619457)
- [Benzo(a)pyrene affects reactive oxygen species metabolic process] which results in increased abundance of Reactive Oxygen Species, in Hippocampus, Intracellular Space (PMID 32619457)
- [Benzo(a)pyrene affects reactive oxygen species metabolic process] which results in increased abundance of Reactive Oxygen Species, in Lung (PMID 35437857)
- [beta-hexachlorocyclohexane affects reactive oxygen species metabolic process] which results in increased abundance of Reactive Oxygen Species, in Muscle Fibers, Skeletal, Cell Line, Intracellular Space (PMID 31923579)
- [beta-hexachlorocyclohexane affects reactive oxygen species metabolic process] which results in increased abundance of Reactive Oxygen Species, in Insulin-Secreting Cells, Cell Line, Intracellular Space (PMID 31923579)
- betanin inhibits the reaction [[Doxorubicin results in increased reactive oxygen species metabolic process] which results in increased abundance of Reactive Oxygen Species], in Myocytes, Cardiac, Cells, Cultured, Intracellular Space (PMID 34105389)
- [beta-N-methylamino-L-alanine affects reactive oxygen species metabolic process] which results in increased abundance of Reactive Oxygen Species, in Spinal Cord (PMID 30476904)
- [bisphenol A affects reactive oxygen species metabolic process] which results in increased abundance of Reactive Oxygen Species, in PC12 Cells, Intracellular Space (PMID 33582411)
- [bisphenol A affects reactive oxygen species metabolic process] which results in increased abundance of Reactive Oxygen Species, in Kidney, Mitochondria (PMID 30641872)
- [bisphenol A affects reactive oxygen species metabolic process] which results in increased abundance of Reactive Oxygen Species, in Liver, Mitochondria (PMID 30641872)
- [bisphenol A affects reactive oxygen species metabolic process] which results in increased abundance of Reactive Oxygen Species, in Kidney, Cells, Cultured (PMID 37718616)
- [bisphenol A diglycidyl ether co-treated with Hesperidin] inhibits the reaction [[[Sodium Fluoride results in increased abundance of Fluorides] which affects reactive oxygen species metabolic process] which results in increased abundance of Reactive Oxygen Species], in Brain (PMID 32627286)
- [bisphenol A diglycidyl ether co-treated with Hesperidin] inhibits the reaction [[[Sodium Fluoride results in increased abundance of Fluorides] which affects reactive oxygen species metabolic process] which results in increased abundance of Reactive Oxygen Species], in Plasma (PMID 32627286)
- bisphenol A diglycidyl ether inhibits the reaction [[[Sodium Fluoride results in increased abundance of Fluorides] which affects reactive oxygen species metabolic process] which results in increased abundance of Reactive Oxygen Species], in Brain (PMID 32627286)
- bisphenol A promotes the reaction [[AGT protein affects reactive oxygen species metabolic process] which results in increased abundance of Reactive Oxygen Species], in Kidney, Cells, Cultured (PMID 37718616)
- bisphenol A promotes the reaction [[NG-Nitroarginine Methyl Ester results in increased reactive oxygen species metabolic process] which results in increased abundance of Reactive Oxygen Species], in Erythrocytes (PMID 34797181)
- [bisphenol A results in increased reactive oxygen species metabolic process] which results in increased abundance of Reactive Oxygen Species, in Insulin-Secreting Cells, Cell Line, Tumor (PMID 35563431)
- [bisphenol A results in increased reactive oxygen species metabolic process] which results in increased abundance of Reactive Oxygen Species, in Hippocampus (PMID 37843661)
- [bisphenol A results in increased reactive oxygen species metabolic process] which results in increased abundance of Reactive Oxygen Species, in Cerebral Cortex (PMID 37843661)
- [bisphenol S affects reactive oxygen species metabolic process] which results in increased abundance of Reactive Oxygen Species, in Leydig Cells (PMID 37357847)
- [Bleomycin affects reactive oxygen species metabolic process] which results in increased abundance of Reactive Oxygen Species, in Lung (PMID 37163307)
- [Bupivacaine affects reactive oxygen species metabolic process] which results in increased abundance of Reactive Oxygen Species, in Myoblasts, Cardiac, Cell Line, Intracellular Space (PMID 35135371)
- [butralin affects reactive oxygen species metabolic process] which results in increased abundance of Reactive Oxygen Species, in Liver, Intracellular Space (PMID 32488703)
- Butylated Hydroxytoluene inhibits the reaction [[Doxorubicin results in increased reactive oxygen species metabolic process] which results in increased abundance of Reactive Oxygen Species], in Myocytes, Cardiac, Cells, Cultured, Intracellular Space (PMID 34105389)
- Butyric Acid inhibits the reaction [[[Ethylene Glycol co-treated with Calcium Oxalate] affects reactive oxygen species metabolic process] which results in increased abundance of Reactive Oxygen Species], in Kidney (PMID 37414240)
- [Cacodylic Acid affects reactive oxygen species metabolic process] which results in increased abundance of Reactive Oxygen Species, in Serum (PMID 32474354)
- [Cacodylic Acid affects reactive oxygen species metabolic process] which results in increased abundance of Reactive Oxygen Species, in Urinary Bladder (PMID 32474354)
- [Cacodylic Acid affects reactive oxygen species metabolic process] which results in increased abundance of Reactive Oxygen Species, in Urinary Bladder, Cell Line, Tumor, Intracellular Space (PMID 32474354)
- [Cadmium affects reactive oxygen species metabolic process] which results in increased abundance of Reactive Oxygen Species, in Kidney (PMID 37342552)
- [Cadmium Chloride affects reactive oxygen species metabolic process] which results in increased abundance of Reactive Oxygen Species, in Kidney (PMID 36493885)
- [[Cadmium Chloride results in increased abundance of Cadmium] which affects reactive oxygen species metabolic process] which results in increased abundance of Reactive Oxygen Species, in Fetus, Skull, Osteoblasts, Cells, Cultured (PMID 33031904)
- [[Cadmium Chloride results in increased abundance of Cadmium] which affects reactive oxygen species metabolic process] which results in increased abundance of Reactive Oxygen Species, in Kidney, Epithelial Cells, Cell Line, Intracellular Space (PMID 34695510)
- [[Cadmium Chloride results in increased abundance of Cadmium] which affects reactive oxygen species metabolic process] which results in increased abundance of Reactive Oxygen Species, in PC12 Cells (PMID 34558789, 34767868)
- [[Cadmium Chloride results in increased abundance of Cadmium] which affects reactive oxygen species metabolic process] which results in increased secretion of Reactive Oxygen Species, in PC12 Cells (PMID 34558789)
- [[Cadmium Chloride results in increased abundance of Cadmium] which results in increased reactive oxygen species metabolic process] which results in increased abundance of Reactive Oxygen Species, in Liver, Cell Line, Transformed, Intracellular Space (PMID 38001299)
- [[Cadmium Chloride results in increased abundance of Cadmium] which results in increased reactive oxygen species metabolic process] which results in increased abundance of Reactive Oxygen Species, in Testis (PMID 38841432)
- [[Cadmium Chloride results in increased abundance of Cadmium] which results in increased reactive oxygen species metabolic process] which results in increased abundance of Reactive Oxygen Species, in Ovary (PMID 33280922)
- [[Cadmium Chloride results in increased abundance of Cadmium] which results in increased reactive oxygen species metabolic process] which results in increased abundance of Reactive Oxygen Species, in Uterus (PMID 33280922)
- [Cadmium Chloride results in increased reactive oxygen species metabolic process] which results in increased abundance of Reactive Oxygen Species, in Hippocampus (PMID 34405727)
- Cadmium promotes the reaction [[Palmitic Acid results in increased reactive oxygen species metabolic process] which results in increased abundance of Reactive Oxygen Species], in Liver, Cell Line, Transformed, Mitochondria (PMID 39142430)
- [Cadmium results in increased reactive oxygen species metabolic process] which results in increased abundance of Reactive Oxygen Species, in Kidney, Cell Line, Transformed (PMID 39025289)
- [Cadmium results in increased reactive oxygen species metabolic process] which results in increased abundance of Reactive Oxygen Species, in Kidney (PMID 38255838)
- [Cadmium results in increased reactive oxygen species metabolic process] which results in increased abundance of Reactive Oxygen Species, in Testis (PMID 33372294)
- [Cadmium results in increased reactive oxygen species metabolic process] which results in increased abundance of Reactive Oxygen Species, in Kidney Tubules, Proximal, Cells, Cultured, Intracellular Space (PMID 38255838)
- Caffeine inhibits the reaction [[Cadmium results in increased reactive oxygen species metabolic process] which results in increased abundance of Reactive Oxygen Species], in Testis (PMID 33372294)
- candesartan cilexetil inhibits the reaction [[Methamphetamine affects reactive oxygen species metabolic process] which results in increased abundance of Reactive Oxygen Species], in PC12 Cells, Intracellular Space (PMID 33421459)
- [Cannabidiol affects reactive oxygen species metabolic process] which results in decreased abundance of Reactive Oxygen Species, in Pancreas, Islets of Langerhans, Cells, Cultured (PMID 32553926)
- [Carbonyl Cyanide m-Chlorophenyl Hydrazone affects reactive oxygen species metabolic process] which results in increased abundance of Reactive Oxygen Species, in Embryo, Mammalian, Heart, Myoblasts, Cell Line, Mitochondria (PMID 32652078)
- [Carnitine results in increased reactive oxygen species metabolic process] which results in increased abundance of Reactive Oxygen Species, in Serum (PMID 25669660)
- [Carnitine results in increased reactive oxygen species metabolic process] which results in increased abundance of Reactive Oxygen Species, in Liver (PMID 25669660)
- caryophyllene inhibits the reaction [[Ethylene Glycol affects reactive oxygen species metabolic process] which results in increased abundance of Reactive Oxygen Species], in Kidney (PMID 34468068)
- caryophyllene inhibits the reaction [[lipopolysaccharide, E coli O55-B5 affects reactive oxygen species metabolic process] which results in increased abundance of Reactive Oxygen Species], in Brain, Neuroglia, Cell Line, Transformed (PMID 30529211)
- CAT protein inhibits the reaction [[fenvalerate affects reactive oxygen species metabolic process] which results in increased abundance of Reactive Oxygen Species], in Hepatocytes, Cell Line, Transformed (PMID 30307764)
- [Celecoxib affects reactive oxygen species metabolic process] which results in increased abundance of Reactive Oxygen Species, in Microglia, Cell Line, Transformed (PMID 32464120)
- [Celecoxib affects reactive oxygen species metabolic process] which results in increased abundance of Reactive Oxygen Species, in Heart, Mitochondria (PMID 34668290)
- [Celecoxib results in increased reactive oxygen species metabolic process] which results in increased abundance of Reactive Oxygen Species, in Myocytes, Cardiac, Cells, Cultured, Mitochondria (PMID 34715756)
- [Chlordan affects reactive oxygen species metabolic process] which results in increased abundance of Reactive Oxygen Species, in Muscle Fibers, Skeletal, Cell Line, Intracellular Space (PMID 31923579)
- [Chlordan affects reactive oxygen species metabolic process] which results in increased abundance of Reactive Oxygen Species, in Insulin-Secreting Cells, Cell Line, Intracellular Space (PMID 31923579)
- [Chlorpyrifos affects reactive oxygen species metabolic process] which results in increased abundance of Reactive Oxygen Species, in Fetus, Mesencephalon, Dopaminergic Neurons, Cell Line, Transformed, Intracellular Space (PMID 29859868)
- [Chlorpyrifos affects reactive oxygen species metabolic process] which results in increased abundance of Reactive Oxygen Species, in Brain (PMID 35448458)
- [Cholecalciferol affects reactive oxygen species metabolic process] which results in decreased abundance of Reactive Oxygen Species, in Testis (PMID 34051273)
- [chromium hexavalent ion affects reactive oxygen species metabolic process] which results in increased abundance of Reactive Oxygen Species, in Kidney (PMID 36108929)
- [Cisplatin affects reactive oxygen species metabolic process] which results in increased abundance of Reactive Oxygen Species, in Liver (PMID 32860823)
- [Cisplatin affects reactive oxygen species metabolic process] which results in increased abundance of Reactive Oxygen Species, in Liver, Cytosol (PMID 33393703)
- [Cisplatin affects reactive oxygen species metabolic process] which results in increased abundance of Reactive Oxygen Species, in Liver, Mitochondria (PMID 33393703)
- [citral results in decreased reactive oxygen species metabolic process] which results in decreased abundance of Reactive Oxygen Species, in Liver (PMID 29389585)
- [Coal Ash affects reactive oxygen species metabolic process] which results in increased abundance of Reactive Oxygen Species, in Heart Ventricles, Fibroblasts, Cells, Cultured (PMID 17081114)
- coenzyme Q10 inhibits the reaction [[Matrines affects reactive oxygen species metabolic process] which results in increased abundance of Reactive Oxygen Species], in Heart, Cells, Cultured (PMID 38723914)
- Colchicine inhibits the reaction [[Uric Acid results in increased reactive oxygen species metabolic process] which results in increased abundance of Reactive Oxygen Species], in Joints, Synovial Membrane (PMID 37555854)
- corilagin inhibits the reaction [[Doxorubicin affects reactive oxygen species metabolic process] which results in increased abundance of Reactive Oxygen Species], in Myocytes, Cardiac, Cell Line (PMID 34605098)
- crocin inhibits the reaction [[Arsenic Trioxide affects reactive oxygen species metabolic process] which results in increased abundance of Reactive Oxygen Species], in Myocardium (PMID 32920515)
- crocin inhibits the reaction [[Cyclophosphamide affects reactive oxygen species metabolic process] which results in increased abundance of Reactive Oxygen Species], in Serum (PMID 23488790)
- crocin inhibits the reaction [[Cyclophosphamide affects reactive oxygen species metabolic process] which results in increased abundance of Reactive Oxygen Species], in Liver (PMID 23488790)
- crocin inhibits the reaction [[Cyclophosphamide affects reactive oxygen species metabolic process] which results in increased abundance of Reactive Oxygen Species], in Kidney (PMID 23488790)
- crocin inhibits the reaction [[Cyclophosphamide affects reactive oxygen species metabolic process] which results in increased abundance of Reactive Oxygen Species], in Spleen (PMID 23488790)
- Curcumin inhibits the reaction [[[Cadmium Chloride results in increased abundance of Cadmium] which results in increased reactive oxygen species metabolic process] which results in increased abundance of Reactive Oxygen Species], in Testis (PMID 38841432)
- [Cyclophosphamide affects reactive oxygen species metabolic process] which results in increased abundance of Reactive Oxygen Species, in Serum (PMID 23488790)
- [Cyclophosphamide affects reactive oxygen species metabolic process] which results in increased abundance of Reactive Oxygen Species, in Liver (PMID 23488790)
- [Cyclophosphamide affects reactive oxygen species metabolic process] which results in increased abundance of Reactive Oxygen Species, in Kidney (PMID 23488790)
- [Cyclophosphamide affects reactive oxygen species metabolic process] which results in increased abundance of Reactive Oxygen Species, in Spleen (PMID 23488790)
- [Cyclophosphamide results in increased reactive oxygen species metabolic process] which results in increased abundance of Reactive Oxygen Species, in Kidney (PMID 36198566)
- [cylindrospermopsin affects reactive oxygen species metabolic process] which results in increased abundance of Reactive Oxygen Species, in Aorta, Myocytes, Smooth Muscle, Cell Line, Intracellular Space (PMID 34687773)
- CYP2E1 protein affects the reaction [[Acrylamide affects reactive oxygen species metabolic process] which results in increased abundance of Reactive Oxygen Species], in PC12 Cells, Intracellular Space (PMID 33545342)
- CYP2E1 protein affects the reaction [[glycidamide affects reactive oxygen species metabolic process] which results in increased abundance of Reactive Oxygen Species], in PC12 Cells, Intracellular Space (PMID 33545342)
- daphnetin inhibits the reaction [[Benzene affects reactive oxygen species metabolic process] which results in increased abundance of Reactive Oxygen Species], in Plasma (PMID 33749080)
- [DDT affects reactive oxygen species metabolic process] which results in increased abundance of Reactive Oxygen Species, in Muscle Fibers, Skeletal, Cell Line, Intracellular Space (PMID 31923579)
- [DDT affects reactive oxygen species metabolic process] which results in increased abundance of Reactive Oxygen Species, in Insulin-Secreting Cells, Cell Line, Intracellular Space (PMID 31923579)
- Deferoxamine inhibits the reaction [[[lead acetate results in increased abundance of Lead] which results in increased reactive oxygen species metabolic process] which results in increased abundance of Reactive Oxygen Species], in Cochlea, Spiral Ganglion, Neurons, Cells, Cultured (PMID 39276841)
- [Dexamethasone affects reactive oxygen species metabolic process] which results in increased abundance of Reactive Oxygen Species, in Liver (PMID 35866224)
- [Dexamethasone affects reactive oxygen species metabolic process] which results in increased abundance of Reactive Oxygen Species, in Chondrocytes, Cells, Cultured (PMID 38286393)
- [Dibutyl Phthalate results in increased reactive oxygen species metabolic process] which results in increased abundance of Reactive Oxygen Species, in Penis (PMID 39461407)
- [Dibutyl Phthalate results in increased reactive oxygen species metabolic process] which results in increased abundance of Reactive Oxygen Species, in Urethra, Epithelial Cells, Cells, Cultured (PMID 39461407)
- [Dibutyl Phthalate results in increased reactive oxygen species metabolic process] which results in increased abundance of Reactive Oxygen Species, in Kidney, Fibroblasts, Cell Line, Transformed, Intracellular Space (PMID 28415704)
- [Dibutyl Phthalate results in increased reactive oxygen species metabolic process] which results in increased abundance of Reactive Oxygen Species, in Kidney, Cell Line, Transformed (PMID 28415704)
- [[Dietary Fats co-treated with Streptozocin] affects reactive oxygen species metabolic process] which results in increased abundance of Reactive Oxygen Species, in Ganglia, Spinal (PMID 35702883)
- [Dietary Fats results in increased reactive oxygen species metabolic process] which results in increased abundance of Reactive Oxygen Species, in Heart, Mitochondria (PMID 39265715)
- [Diethylhexyl Phthalate results in increased reactive oxygen species metabolic process] which results in increased abundance of Reactive Oxygen Species, in Pancreas, Cell Line, Tumor, Intracellular Space (PMID 25418486)
- [Dihydroxyacetone results in increased reactive oxygen species metabolic process] which results in increased abundance of Reactive Oxygen Species, in Myocytes, Cardiac, Cell Line, Mitochondria (PMID 38582340)
- Dimethyl Fumarate inhibits the reaction [[Matrines affects reactive oxygen species metabolic process] which results in increased abundance of Reactive Oxygen Species], in Heart, Cells, Cultured (PMID 38723914)
- Dimethyl Fumarate inhibits the reaction [[sodium aescinate affects reactive oxygen species metabolic process] which results in increased abundance of Reactive Oxygen Species], in Kidney, Cell Line (PMID 38364601)
- diphenyldiselenide inhibits the reaction [[Cisplatin affects reactive oxygen species metabolic process] which results in increased abundance of Reactive Oxygen Species], in Liver (PMID 32860823)
- Dizocilpine Maleate inhibits the reaction [[Glutamic Acid affects reactive oxygen species metabolic process] which results in increased abundance of Reactive Oxygen Species], in Cerebral Cortex, Cells, Cultured (PMID 18490855)
- Docosahexaenoic Acids inhibits the reaction [[Cadmium Chloride results in increased reactive oxygen species metabolic process] which results in increased abundance of Reactive Oxygen Species], in Hippocampus (PMID 34405727)
- [Doxorubicin affects reactive oxygen species metabolic process] which results in increased abundance of Reactive Oxygen Species, in Embryo, Mammalian, Heart, Myoblasts, Cell Line, Mitochondria (PMID 32652078)
- [Doxorubicin affects reactive oxygen species metabolic process] which results in increased abundance of Reactive Oxygen Species, in Heart, Myoblasts, Cell Line (PMID 32525084, 35093381)
- [Doxorubicin affects reactive oxygen species metabolic process] which results in increased abundance of Reactive Oxygen Species, in Embryo, Mammalian, Heart Ventricles, Cell Line (PMID 34358621)
- [Doxorubicin affects reactive oxygen species metabolic process] which results in increased abundance of Reactive Oxygen Species, in Myocytes, Cardiac, Cell Line (PMID 34605098, 38395252)
- [Doxorubicin affects reactive oxygen species metabolic process] which results in increased abundance of Reactive Oxygen Species, in Myocardium, Cell Line (PMID 37030624)
- [Doxorubicin affects reactive oxygen species metabolic process] which results in increased abundance of Reactive Oxygen Species, in Myocytes, Cardiac, Cells, Cultured (PMID 36639017)
- [Doxorubicin results in increased reactive oxygen species metabolic process] which results in increased abundance of Reactive Oxygen Species, in Myocytes, Cardiac, Cells, Cultured, Intracellular Space (PMID 34105389)
- [Doxorubicin results in increased reactive oxygen species metabolic process] which results in increased abundance of Reactive Oxygen Species, in Myocytes, Cardiac, Cell Line, Transformed, Intracellular Space (PMID 38573338)
- [Doxorubicin results in increased reactive oxygen species metabolic process] which results in increased abundance of Reactive Oxygen Species, in Myoblasts, Cardiac, Cell Line, Transformed (PMID 39725191)
- [Doxorubicin results in increased reactive oxygen species metabolic process] which results in increased abundance of Reactive Oxygen Species, in Myoblasts, Cardiac, Cell Line, Transformed, Mitochondria (PMID 39725191)
- [Dronabinol affects reactive oxygen species metabolic process] which results in decreased abundance of Reactive Oxygen Species, in Pancreas, Islets of Langerhans, Cells, Cultured (PMID 32553926)
- ebselen inhibits the reaction [[Cisplatin affects reactive oxygen species metabolic process] which results in increased abundance of Reactive Oxygen Species], in Liver (PMID 32860823)
- ebselen inhibits the reaction [[[gold tetrachloride, acid results in increased abundance of Gold] which affects reactive oxygen species metabolic process] which results in increased abundance of Reactive Oxygen Species], in Basophils, Cell Line, Tumor, Intracellular Space (PMID 21376117)
- Edaravone inhibits the reaction [[Valproic Acid affects reactive oxygen species metabolic process] which results in increased abundance of Reactive Oxygen Species], in Lung (PMID 34309930)
- Edetic Acid inhibits the reaction [[alpha-Amino-3-hydroxy-5-methyl-4-isoxazolepropionic Acid affects reactive oxygen species metabolic process] which results in increased abundance of Reactive Oxygen Species], in Pars Compacta, Intracellular Space (PMID 36775207)
- elaidic acid promotes the reaction [[Acrylamide results in increased reactive oxygen species metabolic process] which results in increased abundance of Reactive Oxygen Species], in Hepatic Stellate Cells, Cell Line, Transformed, Mitochondria (PMID 38740238)
- [elaidic acid results in increased reactive oxygen species metabolic process] which results in increased abundance of Reactive Oxygen Species, in Hepatic Stellate Cells, Cell Line, Transformed, Mitochondria (PMID 38740238)
- Ellagic Acid inhibits the reaction [[AGT protein results in increased reactive oxygen species metabolic process] which results in increased abundance of Reactive Oxygen Species], in Embryo, Mammalian, Myocytes, Cardiac, Cell Line (PMID 38356441)
- Ellagic Acid inhibits the reaction [[chromium hexavalent ion affects reactive oxygen species metabolic process] which results in increased abundance of Reactive Oxygen Species], in Kidney (PMID 36108929)
- Emodin inhibits the reaction [[TNF protein affects reactive oxygen species metabolic process] which results in increased abundance of Reactive Oxygen Species], in Brain, Neuroglia, Cell Line, Tumor (PMID 36184831)
- Emulsions inhibits the reaction [[Bupivacaine affects reactive oxygen species metabolic process] which results in increased abundance of Reactive Oxygen Species], in Myoblasts, Cardiac, Cell Line, Intracellular Space (PMID 35135371)
- ENDOG protein inhibits the reaction [[[osteum co-treated with Palmitic Acid] affects reactive oxygen species metabolic process] which results in increased abundance of Reactive Oxygen Species], in Myoblasts, Cardiac, Cells, Cultured (PMID 35798905)
- [epigallocatechin gallate co-treated with coenzyme Q10] inhibits the reaction [[Cisplatin affects reactive oxygen species metabolic process] which results in increased abundance of Reactive Oxygen Species], in Liver, Cytosol (PMID 33393703)
- [epigallocatechin gallate co-treated with coenzyme Q10] inhibits the reaction [[Cisplatin affects reactive oxygen species metabolic process] which results in increased abundance of Reactive Oxygen Species], in Liver, Mitochondria (PMID 33393703)
- erastin promotes the reaction [[[Isoniazid co-treated with Rifampin co-treated with Pyrazinamide co-treated with Ethambutol] affects reactive oxygen species metabolic process] which results in increased abundance of Reactive Oxygen Species], in Hepatocytes, Cell Line, Intracellular Space (PMID 36878459)
- [Ethylene Glycol affects reactive oxygen species metabolic process] which results in increased abundance of Reactive Oxygen Species, in Kidney (PMID 34468068)
- [[Ethylene Glycol co-treated with Calcium Oxalate] affects reactive oxygen species metabolic process] which results in increased abundance of Reactive Oxygen Species, in Kidney (PMID 37414240)
- evodiamine inhibits the reaction [[Uric Acid results in increased reactive oxygen species metabolic process] which results in increased abundance of Reactive Oxygen Species], in Joints, Synovial Membrane (PMID 37555854)
- EXOG protein inhibits the reaction [[Rotenone affects reactive oxygen species metabolic process] which results in increased abundance of Reactive Oxygen Species], in PC12 Cells, Intracellular Space (PMID 33515431)
- Fat Emulsions, Intravenous inhibits the reaction [[Propranolol affects reactive oxygen species metabolic process] which results in increased abundance of Reactive Oxygen Species], in Myoblasts, Cardiac, Cell Line (PMID 35738838)
- [fenvalerate affects reactive oxygen species metabolic process] which results in increased abundance of Reactive Oxygen Species, in Hepatocytes, Cell Line, Transformed (PMID 30307764)
- ferrostatin-1 inhibits the reaction [[Acrylamide results in increased reactive oxygen species metabolic process] which results in increased abundance of Reactive Oxygen Species], in Ganglia, Spinal, Neurons, Cells, Cultured (PMID 36154307)
- ferrostatin-1 inhibits the reaction [[Arsenic Trioxide affects reactive oxygen species metabolic process] which results in increased abundance of Reactive Oxygen Species], in Myocytes, Cardiac, Cell Line (PMID 35195477)
- ferrostatin-1 inhibits the reaction [[Doxorubicin results in increased reactive oxygen species metabolic process] which results in increased abundance of Reactive Oxygen Species], in Myocytes, Cardiac, Cell Line, Transformed, Intracellular Space (PMID 38573338)
- ferrostatin-1 inhibits the reaction [[Fluorouracil affects reactive oxygen species metabolic process] which results in increased abundance of Reactive Oxygen Species], in Myoblasts, Cell Line (PMID 35101590)
- ferrostatin-1 inhibits the reaction [[[Isoniazid co-treated with Rifampin co-treated with Pyrazinamide co-treated with Ethambutol] affects reactive oxygen species metabolic process] which results in increased abundance of Reactive Oxygen Species], in Hepatocytes, Cell Line, Intracellular Space (PMID 36878459)
